Pathway figure: Summary of mechanisms regulating FGF gradient formation: FGF ligands from the source cell are bound by HSPG side chains to prevent their diffusion farther away from the source tissue
Paper: Mechanisms of FGF gradient formation during embryogenesis. Revathi Balasubramanian, et al. Semin Cell Dev Biol. ;53:94-100. PMC4906438, F2
Candidate Homo sapiens genes, from OCR of the figure and alias matching: FGF16, FGF22, FGF23, FGF17, FGF21, FGF3, FGF4, FGF20, FGF2, FGF12, MAN2C1, FGF5, FGF13, FGF14, FGF10, FGF1, FGF7, FGF18, FGF19, FGF6, FGF8, FGF11, FGF9

Caption: Summary of mechanisms regulating FGF gradient formation: FGF ligands from the source cell are bound by HSPG side chains to prevent their diffusion farther away from the source tissue. FGF ligands bound to the receptors initiate FGF signaling cascade that is subject to feedback regulation at various levels, mainly by FGF inhibitors. Alternatively, FGF mRNA can undergo decay as cells move away from the local expression domain. FGF ligands and receptors can also be endocytosed to follow a mostly degradative pathway. FGF ligands can also be locally sequestered by the formation of microluminal structures.
